MNXR190378: reaction in the MetaNetX namespace

Reaction: 2 AH2 (MNXM1105763) + all-trans-4,4'-diaponeurosporene (MNXM729587) + 2 O2 (MNXM735438) = 2 A (MNXM35) + 4,4'-diaponeurosporenal (MNXM6856) + 3 H2O (WATER)
Not balanced or not checked.
Compounds:
- AH2 (MNXM1105763; chebi:17499), H4*, charge 0, SMILES [H][*]([H])([H])[H]
- all-trans-4,4'-diaponeurosporene (MNXM729587; chebi:62743), C30H42, charge 0, SMILES CC(C)=C/C=C/C(C)=C/C=C/C(C)=C/C=C/C=C(C)/C=C/C=C(\C)CCC=C(C)C
- O2 (MNXM735438; chebi:15379), O2, charge 0, SMILES O=O
- A (MNXM35; chebi:13193), H4*, charge 0, SMILES [H][*]([H])([H])[H]
- 4,4'-diaponeurosporenal (MNXM6856; chebi:79065), C30H40O, charge 0, SMILES CC(C)=CCC/C(C)=C/C=C/C(C)=C/C=C/C=C(C)/C=C/C=C(C)/C=C/C=C(\C)C=O
- H2O (WATER; mnx:WATER), H2O, charge 0, SMILES [H]O[H]

The same reaction in each source database:
- Rhea 56104: all-trans-4,4'-diaponeurosporene + 2 AH2 + 2 O2 = 4,4'-diaponeurosporenal + 2 A + 3 H2O
